Urdamycin B
KEGG compound C12406

Properties:
Formula: C37H44O13
Exact mass: 696.2782
Mol weight: 696.7375

Reactions:
100-1 + dTDP-D-olivose <=> Urdamycin B + dTDP (R06660, EC 2.4.1.-)

Pathways:
Biosynthesis of type II polyketide products (map01057)
Biosynthesis of secondary metabolites (map01110)

Classification:
Lipids > PK  Polyketides > PK08 Angucyclines

Cross-references:
CAS: 104542-46-3
PubChem: 582796
ChEBI: 32280
KNApSAcK: C00017826
3DMET: B04489
NIKKAJI: J533.512D
